Increase, Collagen accumulation leads to Lung fibrosis
Key event relationship 2139, AOP-Wiki
Upstream event: Increase, Collagen accumulation
Downstream event: Lung fibrosis

Part of:
- Binding to ACE2 leading to lung fibrosis (AOP 319)
- Angiotensin II type 1 receptor (AT1R) agonism leading to lung fibrosis (AOP 382)